YAP1 (Homo sapiens): relations recorded in Comparative Toxicogenomics Database
Pathway Commons computed the links between genes from records about chemicals. Many just mean that two genes share a chemical or a treatment in the cited papers.

YAP1 changes the state of BID [PMID 26894857]; CASP3 [PMID 20947521]; CASP8 [PMID 20947521]; MAPK1 [PMID 26668268]; MAPK3 [PMID 26668268]; PARP1 [PMID 26894857].
YAP1 controls expression of ANKRD1; BMF [PMID 31536130]; CCN1 [PMID 24040060, 33251692]; CCN2 [PMID 18579750, 19324876, 19324877, 20110263, 24040060, 33251692]; CYP1A1 [PMID 34403729]; EPCAM [PMID 33405312]; KLF4 [PMID 33405312]; MMP2; MYC [PMID 26668268]; PROM1 [PMID 33405312]; SNAI2; TP73 [PMID 21214929]; VIM.
YAP1 has its expression controlled by INS [PMID 28628672]; IRF1 [PMID 31351048]; MIR630 [PMID 21274007]; NOG [PMID 27188386].
YAP1 has its state changed by AQP7 [PMID 11972053, 32406909]; AQP9 [PMID 11972053, 19341753, 32406909]; AS3MT [PMID 28537708, 32406909]; CTSL [PMID 23968587, 32406909]; GSTO1 [PMID 16930657, 32406909]; LATS1 [PMID 12535517, 15302935, 16674116, 18158288, 18220336, 18452278 and 213 more]; MAP3K20; PNP [PMID 12928150, 19248796, 32406909]; SLCO1B1 [PMID 16479312, 32406909].
YAP1 is affected by (20S)-ginsenoside Rg3 [PMID 31916386]; 17beta-estradiol [PMID 22574217]; 2,3,7,8-tetrachlorodibenzodioxine [PMID 19684285]; 3-isobutyl-1-methyl-7H-xanthine [PMID 28628672]; 4,4'-sulfonyldiphenol [PMID 34186270]; Arsenic [PMID 23942117, 28524356]; Copper [PMID 35027733]; FR900359 [PMID 37730182]; Licochalcone A [PMID 34845814]; MeIQx [PMID 20816883]; N-benzyloxycarbonyl-L-leucyl-L-leucyl-L-leucinal [PMID 33251692]; Zinc deficiency [PMID 18593933]; acrolein [PMID 32699268]; aflatoxin B1 [PMID 22100608]; alpha-pinene [PMID 32699268]; arsenite(3-) [PMID 32406909]; belinostat [PMID 23671600]; benzo[a]pyrene [PMID 20106945]; benzo[a]pyrene diol epoxide I [PMID 19150397]; bisphenol A [PMID 37567409]; bisphenol F [PMID 28628672]; cadmium dichloride [PMID 35027733]; caffeine [PMID 35688186]; carbamazepine [PMID 25979313]; chlorpromazine [PMID 30703373].
YAP1 is affected by cisplatin [PMID 21214929]; copper(II) sulfate [PMID 19549813]; coumarin [PMID 35688186]; crocidolite asbestos [PMID 18687144]; cycloheximide [PMID 19684285]; deoxynivalenol [PMID 33890134]; dexamethasone [PMID 28628672]; dichloroacetic acid [PMID 33405312]; dorsomorphin [PMID 27188386]; doxorubicin [PMID 21214929, 29803840, 32434049]; ethyl methanesulfonate [PMID 23649840]; fisetin [PMID 31044527]; fonofos [PMID 22847954]; formaldehyde [PMID 23649840]; fulvestrant [PMID 31601247]; gingerol [PMID 32926756]; hexadecanoic acid [PMID 37117602]; indometacin [PMID 28628672]; ivermectin [PMID 32959892]; jaspamide [PMID 24040060]; limonin [PMID 30738134]; methylmercury chloride [PMID 28001369]; mono(2-ethylhexyl) phthalate [PMID 31351048]; nitrogen oxide [PMID 34941772]; oleic acid [PMID 37117602].
YAP1 is affected by ozone [PMID 32699268]; panobinostat [PMID 26272509, 27188386]; paracetamol [PMID 21420995, 33387578]; paraoxon [PMID 24413757]; parathion [PMID 22847954]; perfluorooctanoic acid [PMID 35346789]; phenylmercury acetate [PMID 26272509, 27188386]; quercetin [PMID 21632981]; sodium arsenite [PMID 28595984]; sunitinib [PMID 31533062]; terbufos [PMID 22847954]; theophylline [PMID 18951874]; trichostatin A [PMID 24935251, 26272509, 27188386]; valproic acid [PMID 20546886, 21427059, 23179753, 24383497, 24935251, 25979313 and 3 more]; vemurafenib [PMID 26668268]; verteporfin [PMID 29725256, 31494105, 34351699, 34480788, 34826200, 35093381]; volatile organic compound [PMID 32699268]; wortmannin [PMID 21214929]; zinc dichloride [PMID 35027733].
YAP1 is in a complex with G3BP1.